Streptomycin biosynthesis (pathway)

ModelSEED model template for archaea, version 6. Each reaction is followed by the functional roles that bring it into a model.

ATP + D-Glucose <=> ADP + H+ + D-glucose-6-phosphate (rxn00216; conditional)
  requires: Glucokinase (EC 2.7.1.2) OR Hexokinase (EC 2.7.1.1)
Glucose-1-phosphate + TTP => PPi + dTDPglucose (rxn01675; conditional)
  requires: Glucose-1-phosphate thymidylyltransferase (EC 2.7.7.24)
dTDPglucose => H2O + dTDP-4-oxo-6-deoxy-D-glucose (rxn01997; conditional)
  requires: dTDP-glucose 4,6-dehydratase (EC 4.2.1.46) OR dTDP-glucose 4,6-dehydratase
dTDP-4-oxo-6-deoxy-D-glucose <=> dTDP-4-oxo-L-rhamnose (rxn02000; conditional)
  requires: dTDP-4-dehydrorhamnose 3,5-epimerase (EC 5.1.3.13)
NADP + dTDP-rhamnose <=> NADPH + H+ + dTDP-4-oxo-L-rhamnose (rxn02003; conditional)
  requires: dTDP-4-dehydrorhamnose reductase (EC 1.1.1.133)
L-Glutamine + 2-Inosose <=> 2-Oxoglutaramate + scyllo-Inosamine (rxn02006; conditional)
ATP + scyllo-Inosamine => ADP + 1-Amino-1-deoxy-scyllo-inositol 4-phosphate (rxn02426; conditional)
L-Arginine + 1-Amino-1-deoxy-scyllo-inositol 4-phosphate <=> Ornithine + N-Amidino-scyllo-inosamine 4-phosphate (rxn02488; conditional)
H2O + N-Amidino-scyllo-inosamine 4-phosphate => Phosphate + H+ + 1-Guanidino-1-deoxy-scyllo-inositol (rxn02499; conditional)
Pyruvate + 1D-1-Guanidino-3-amino-1,3-dideoxy-scyllo-inositol <=> L-Alanine + 1D-1-Guanidino-1-deoxy-3-dehydro-scyllo-inositol (rxn02502; conditional)
dTDP-rhamnose <=> dTDP-L-dihydrostreptose (rxn03805; gapfilling)
Streptidine 6-phosphate + dTDP-L-dihydrostreptose <=> dTDP + O-1,4-alpha-L-Dihydrostreptosyl-streptidine 6-phosphate (rxn02947; conditional)
Glucose-1-phosphate <=> beta-D-Glucose 6-phosphate (rxn12204; gapfilling)
ATP + 1D-1-Guanidino-3-amino-1,3-dideoxy-scyllo-inositol => ADP + N1-Amidinostreptamine 6-phosphate (rxn14189; conditional)
L-Arginine + N1-Amidinostreptamine 6-phosphate <=> Ornithine + Streptidine 6-phosphate (rxn03836; gapfilling)
ATP + Streptomycin => ADP + Streptomycin 6-phosphate (rxn01593; conditional)
H2O + Streptomycin 6-phosphate => Phosphate + H+ + Streptomycin (rxn01596; conditional)
NADH + H+ + Streptomycin 6-phosphate <=> NAD + Dihydrostreptomycin 6-phosphate (rxn03804; gapfilling)